EC 3.4.21.89: Signal peptidase I (BRENDA) (part 8 of 8)
Reaction: Cleavage of hydrophobic, N-terminal signal or leader sequences

Names used (continued):
- type I SPase; Legionella pneumophila [Lammertyn 2004]

References:
[Lammertyn 2004] Lammertyn, E.; Van Mellaert, L.; Meyen, E.; Lebeau, I.; De Buck, E.; Anne, J.; Geukens, N. Molecular and functional characterization of type I signal peptidase from Legionella pneumophila (2004), Microbiology, 150, 1475-1483.